A human disease entry

## Pathogens
Orientia tsutsugamushi (mite-borne typhus)

The disease described above: Scrub typhus
KEGG disease H00324
Category: Bacterial infectious disease

Scrub typhus, also known as tsutsugamushi disease, is a zoonosis caused by Orientia tsutsugamushi, an obligate intracellular bacterium that is transmitted by the Leptotrombidium species mite. The disease is confined to East Asia and characterized by fever, rash, eschar, pneumonitis, meningitis, and disseminated intravascular coagulation.

## Classification
Human diseases in ICD-11 classification > 01 Certain infectious or parasitic diseases > Other bacterial diseases > Rickettsioses > 1C30  Typhus fever
Genome-based classification of infectious diseases > Bacterial infections > Infections caused by alpha proteobacteria
Infectious diseases by law in Japan [br08406.html]

## Comment
Vector: Leptotrombidium deliense, L. fletcheri and L. arenicola

## Cross-references
ICD-11: 1C30.3
MeSH: D012612

## References
Seong SY et al. Orientia tsutsugamushi infection: overview and immune responses. Microbes Infect 3:11-21 (2001) doi:10.1016/S1286-4579(00)01352-6
Ge Y and Rikihisa Y. Subversion of host cell signaling by Orientia tsutsugamushi. Microbes Infect 13:638-48 (2011) doi:10.1016/j.micinf.2011.03.003
